ZBED1
Type: protein
Organism: Homo sapiens
Identifier: O96006
Protein name: E3 SUMO-protein ligase ZBED1

Curated causal relations that act on it:
- ATRX (Chromatin remodeler ATRX) up-regulates the activity of ZBED1 by binding.
  Evidence (PMID 22021382; Drosophila melanogaster, somatic embryo; 1): XNP/dATRX physically interacts with DREF. our results show that DREF is required for the proper expression of pnr and that XNP/dATRX binds to DREF at the DRE sites, resulting in the repression of pnr gene expression.